Pathway figure: MEP pathway and inhibition of 1-deoxylulose-5-phosphate reductoisomerase (DXR) with fosmidomycin
Paper: Synthesis and Antimicrobial Evaluation of γ-Borono Phosphonate Compounds in Escherichia coli and Mycobacterium smegmatis. Giulia Mancini, et al. ACS Omega. 2019 Sep 10;4(11):14551-14559. PMC6740193, F1
